ITGA10: innate immunity interactions
Curated in InnateDB. Organism: Homo sapiens.

- CTNNB1 interacts with ITGA10 (physical association; ITGA10 dna). chromatin immunoprecipitation assay, epithelial cell, large cell lung cancer cell line, PMID 26515729